Class: voltage-gated ion channel

Ligands:
1. Approved drug: norgestimate (channel blocker; pKi 5.5; human; PMID 22530015)
2. GSK1702934A (activator, agonist; pEC50 7.1; human)
3. OAG (activator, agonist; human; PMID 9930701)
4. pyrazolopyrimidine 4n (activator, activation; pEC50 7.7; human; PMID 28395140)
5. 2-APB (channel blocker, antagonist, non-selective; pIC50 5.0; human; PMID 15933213)
6. ACAA (channel blocker, non-selective; human)
7. BTP2 (channel blocker, antagonist, non-selective; pIC50 6.5; human; PMID 15647288)
8. GSK2833503A (channel blocker; pIC50 7.7; human; PMID 24453217)
9. GSK417651A (channel blocker, antagonist; pIC50 7.1; human; PMID 23886683)
10. Gd3+ (channel blocker, antagonist, non-selective; pEC50 7.0; human; PMID 10970899)
11. KB-R7943 (channel blocker, non-selective; human)
12. La3+ (channel blocker, antagonist, non-selective; pIC50 5.4; human; PMID 10970899)
13. Ni2+ (channel blocker, non-selective; human)
14. Pyr10 (channel blocker, antagonist; pIC50 6.1; human; PMID 22862290)
15. Pyr3 (channel blocker, non-selective; pIC50 6.2; human; PMID 19289841)
16. SAR7334 (channel blocker; pIC50 6.6; human; PMID 25847402)
17. SH045 (channel blocker; pIC50 6.1; human; PMID 29522264)
18. SKF96365 (channel blocker, non-selective; human)
19. clemizole (channel blocker; pIC50 5.0; human; PMID 25140002)

Target: TRPC3
Family: Transient Receptor Potential channels (TRP)
Genes: human TRPC3; mouse Trpc3; rat Trpc3